Flowchart of homocysteine metabolism intersecting glutathione (GSH) production/folate cycle
Redox Imbalance in Coronary Artery Bypass Grafting: The Clinical Significance of Aminothiols. Alexander Muacevic, et al. Cureus. 2025 Nov 8;17(11). PMC12685385, F4

The figure illustrates the biochemical pathways of aminothiols, showing homocysteine (Hcy) metabolism via the methionine cycle and transsulfuration pathway (cystathionine β-synthase (CBS)/cystathionine γ-lyase (CyL)) to cysteine (Cys), which serves as a precursor for glutathione (GSH) synthesis, along with glutathione (GSH) degradation to cysteinylglycine (CysGly) via gamma-glutamyl transferase (GGT), and the folate (THF) cycle involving 5-methyltetrahydrofolate (5-MeTHF) and 5,10-methylenetetrahydrofolate (5,10-MeTHF) by methylenetetrahydrofolate reductase (MTHFR), highlighting their roles in maintaining redox homeostasis in coronary artery bypass grafting (CABG). Reprinted under the terms of the Creative Commons Attribution 4.0 International License from Pastore et al. [28]. SAHH: S-adenosylhomocysteine hydrolase; SAH: S-adenosylhomocysteine; MAT: methionine adenosyltransferase; MS: methionine synthase
